STXBP3: innate immunity interactions
Curated in InnateDB. Organism: Homo sapiens.

EGR1 interacts with STXBP3 (physical association; STXBP3 dna). chromatin immunoprecipitation assay, prostate cancer cell line, PMID 19032775